Ortholog: calcium binding protein 39
KEGG ortholog K08272
Symbol: CAB39, MO25

[Pathways]
- mTOR signaling pathway (map04150)
- AMPK signaling pathway (map04152)

[Genes in model organisms]
- Homo sapiens (human): CAB39, CAB39L
- Mus musculus (house mouse): Cab39, Cab39l
- Drosophila melanogaster (fruit fly): Mo25
- Caenorhabditis elegans (nematode): mop-25.1, mop-25.2
- Saccharomyces cerevisiae (budding yeast): HYM1
- Arabidopsis thaliana (thale cress): AT2G03410, AT4G17270, AT5G18940, AT5G47540
- Rattus norvegicus (rat): Cab39l, Cab39
- Danio rerio (zebrafish): cab39l1, cab39, cab39l
- Schizosaccharomyces pombe (fission yeast): pmo25

[References]
- Boudeau J et al. MO25alpha/beta interact with STRADalpha/beta enhancing their ability to bind, activate and localize LKB1 in the cytoplasm. EMBO J 22:5102-14 (2003) doi:10.1093/emboj/cdg490
